Reaction: L-alanine + H(+) + sulfite = 3-sulfino-L-alanine + H2O
Mass and charge balanced.
Compounds:
- L-alanine (MNXM1105732; chebi:57972), C3H7NO2, charge 0, SMILES C[C@H]([NH3+])C(=O)[O-]
- H(+) (MNXM1; mnx:PROTON), H, charge 1, SMILES [H+]
- sulfite (MNXM726339; chebi:17359), O3S, charge -2, SMILES O=S([O-])[O-]
- 3-sulfino-L-alanine (MNXM1364516; chebi:61085), C3H6NO4S, charge -1, SMILES [NH3+][C@@H](CS(=O)[O-])C(=O)[O-]
- H2O (WATER; mnx:WATER), H2O, charge 0, SMILES [H]O[H]

The same reaction in each source database:
- MetaCyc: 3-sulfino-L-alanine + H2O => L-alanine + sulfite + H+
- Rhea: 3-sulfino-L-alanine + H2O = sulfite + L-alanine + H(+)
- ModelSEED: H2O + 3-Sulfinoalanine = L-Alanine + Sulfite

Names: RXN0-279.c
EC numbers: 2.8.7.M1; 4.4.1.-
Source identifiers: MetaCyc RXN0-279, Rhea 28278, ModelSEED rxn26029
MetaNetX MNXR123155
